Pathway: coenzyme F0 biosynthesis
Organism: Methanospirillum hungatei JF-1 (strain ATCC 27890 / DSM 864 / NBRC 100397 / JF-1)

Class: Cofactor biosynthesis

Member: 5-amino-6-(D-ribitylamino)uracil--L-tyrosine 4-hydroxyphenyl transferase, gene cofH (Mhun_2970), UniProt Q2FSC7, EC 2.5.1.147
  5-amino-6-(D-ribitylamino)uracil + L-tyrosine + S-adenosyl-L-methionine = 5-amino-5-(4-hydroxybenzyl)-6-(D-ribitylimino)-5,6-dihydrouracil + 2-iminoacetate + 5'-deoxyadenosine + L-methionine + H(+) [RHEA:55200]
  Cofactors: [4Fe-4S] cluster
  Evidence for the pathway: by sequence model
